Caption: Activation of the l,d-transpeptidation pathway in response to ampicillin and glycopeptides in Enterococcus faecium. (A) Map of the ddc locus and role of the encoded proteins in peptidoglycan synthesis. The black boxes represent the undecaprenyl lipid transporter inserted into the cytoplasmic membrane. Phosphates are indicated by circled Ps. Transcriptional activation by DdcRS involves autophosphorylation of DdcS on a His residue (H∼P) and subsequent transfer of the phosphate group onto an Asp residue of DdcR (D∼P). Peptidoglycan cross-linking by l,d-transpeptidase Ldtfm involves cleavage of the l-Lys3-d-Ala4 peptide bond of a stem tetrapeptide (acyl donor) and formation of an amide bond between the carbonyl of l-Lys3 and the α-amino group of d-iAsn of the acyl acceptor. (B) Characteristics of the parental strain D344S and mutants M1 to M9. Serial selection was performed with ampicillin (Ap), vancomycin (Vm), or teicoplanin (Tc) at the indicated concentrations. The resulting increases in MICs for the three drugs are indicated. Selection for resistance resulted in increased UDP-MurNAc-tetrapeptide (shown as a percentage of the total cytoplasmic pool of precursors) to the detriment of UDP-MurNAc-pentapeptide following hydrolysis of d-Ala5 by d,d-carboxypeptidase DdcY. NA, not applicable.
Paper: Mutation Landscape of Acquired Cross-Resistance to Glycopeptide and β-Lactam Antibiotics in Enterococcus faecium. Emmanuelle Sacco, et al. Antimicrob Agents Chemother. 2015 Sep;59(9):5306-5315. PMC4538475, F1
Pathway figure: Activation of the l,d-transpeptidation pathway in response to ampicillin and glycopeptides in Enterococcus faecium
